# D-Ornithine hydrochloride
KEGG compound C11320

Properties
- Formula: C5H12N2O2. HCl
- Exact mass: 168.0666
- Mol weight: 168.62

Cross-references
- CAS: 16682-12-5
- PubChem: 13495
- ChEBI: 4221
- NIKKAJI: J321.135E
